ACOT1 (Homo sapiens): relations recorded in Comparative Toxicogenomics Database
This database curates links between chemicals and genes. Its gene-to-gene pairs are inferred by rule, often only because both genes are linked to the same chemical, so the cited papers may not show a direct effect.

ACOT1 is affected by (+)-catechin [PMID 24763279]; 17beta-estradiol [PMID 31614463]; 2,3,7,8-tetrachlorodibenzodioxine [PMID 20702594, 22574217]; 4,4'-sulfonyldiphenol [PMID 34186270]; Aflatoxin B2 alpha [PMID 30157460]; Bisphenol B [PMID 34186270]; CGP 52608 [PMID 28238834]; GW 4064 [PMID 30611723]; GW 7647 [PMID 30611723]; O-methyleugenol [PMID 32234424]; aflatoxin B1 [PMID 22100608]; benzo[a]pyrene [PMID 22228805, 22610609, 23735875, 32234424]; benzo[e]pyrene [PMID 30157460]; bisphenol A [PMID 31601247, 34186270]; bisphenol F [PMID 34186270]; cadmium atom [PMID 35301059]; caffeine [PMID 35688186]; dexamethasone [PMID 25047013]; farnesol [PMID 30611723]; fulvestrant [PMID 31601247]; ivermectin [PMID 32959892]; mercury dichloride [PMID 37172713]; methapyrilene [PMID 30157460]; oleic acid [PMID 30611723]; paracetamol [PMID 22230336, 29067470, 29246445].
ACOT1 is affected by perfluorononanoic acid [PMID 32588087]; rotenone [PMID 28374803, 29955902]; sodium arsenite [PMID 22714537]; sunitinib [PMID 31533062]; temozolomide [PMID 31758290]; tris(2-butoxyethyl) phosphate [PMID 29024780]; urethane [PMID 28818685]; valproic acid [PMID 24935251].
ACOT1 is in a complex with RORA.